Ligand: N-Desmethylvenlafaxine
Organism: Homo sapiens

Receptors in cell-cell communication lists:
1. ADRA1A (Alpha-1A adrenergic receptor): listed by MetaLinksDB; metabolite binding; score 448
2. ADRA1B (Alpha-1B adrenergic receptor): listed by MetaLinksDB; metabolite binding; score 366
3. ADRA1D (Alpha-1D adrenergic receptor): listed by MetaLinksDB; metabolite binding; score 366